Causal activity model. Organism: Saccharomyces cerevisiae S288C.

1. amino acid sensor activity, enabled by PIB2 [direct assay: PMID 38127619]
   input: L-cysteine [PMID 38127619]
   part of: positive regulation of TORC1 signaling [PMID 38127619]
2. protein serine/threonine kinase activity, enabled by TOR1 [direct assay: PMID 38127619]
   input: SER3 [PMID 38127619]
3. L-cysteine binding, enabled by PIB2 [direct assay: PMID 38127619]
Other statements:
- L-cysteine binding
- PIB2

Gene products: PIB2, SER3, TOR1

Model: Pib2p is a cysteine sensor involved in TORC1 signaling; Tor1p phosphorylates Ser3p